Kinetic measurements of one enzymatic reaction
Plasmodium falciparum: Cysteine endopeptidases (EC 3.4.22), Q9N6S8. Source: Characterization of native and recombinant falcipain-2, a principal trophozoite cysteine protease and essential hemoglobinase of Plasmodium falciparum (PMID 10887194).
  - forward direction; tissue trophozoite; pH 5.5, 37 °C; kcat/Km(Benzyloxycarbonyl-Val-Arg-7-amino-4-methylcoumarin) 7600 M^-1 s^-1, kcat 0.467 s^-1, Km(Benzyloxycarbonyl-Val-Arg-7-amino-4-methylcoumarin) 6.15e-05 M, concentration(unknown compound) 6e-10 to 7e-10 M
  - forward direction; tissue trophozoite; recombinant; pH 5.5, 37 °C; concentration(unknown compound) 1.4e-09 M, Km(Benzyloxycarbonyl-Val-Arg-7-amino-4-methylcoumarin) 5.96e-05 M, kcat 0.324 s^-1, kcat/Km(Benzyloxycarbonyl-Val-Arg-7-amino-4-methylcoumarin) 5440 M^-1 s^-1
Plasmodium vinckei: Cysteine endopeptidases (EC 3.4.22), Q8WQM3. Source: Critical role of amino acid 23 in mediating activity and specificity of vinckepain-2, a papain-family cysteine protease of rodent malaria parasites (PMID 12169096).
  - forward direction

Reaction: H2O + Benzyloxycarbonyl-Val-Arg-7-amino-4-methylcoumarin <-> Benzyloxycarbonyl-Val-Arg + 7-Amino-4-methylcoumarin (SABIO-RK)